Caption: Proposed regulation of Nrf2 and NF-κB by protein modification or GSH depletion. (This scheme is based upon data derived in this study and other work ()). Protein covalent modification associated with exposure to chemically reactive metabolites activates Nrf2 inducing the transcription of cytoprotective proteins. However, protein covalent modification inhibits NF-κB, thereby reducing the transcription of anti-apoptotic and anti-oxidant proteins. This leads to cellular protection through the Nrf2 pathway, but if the protection is overwhelmed, cell death may ensue due to inhibition of NF-κB. GSH depletion without covalent modification will cause intracellular redox perturbation, activation of both Nrf2 and NF-κB, inducing the transcription of cytoprotective proteins, and anti-apoptotic and anti-oxidant proteins, respectively. This may lead to cellular protection against the potentially damaging effects of redox perturbation.
Paper: Differential effect of covalent protein modification and glutathione depletion on the transcriptional response of Nrf2 and NF-κB. Alvin J.L. Chia, et al. Biochem Pharmacol. 2010 Aug 1;80(3):410-421. PMC2884179, F8
Pathway figure: Proposed regulation of Nrf2 and NFKB by protein modification or GSH depletion
